polymethylated myricetin biosynthesis (tomato) (part 2 of 2)

Organisms with evidence: Solanum habrochaites, Solanum lycopersicum
Source: PlantCyc 17.0

Steps (part 2 of 2):
10. S-adenosyl-L-methionine + syringetin => 3',4',5'-trimethylmyricetin + S-adenosyl-L-homocysteine (EC 2.1.1; RXN-13917)
   no enzyme is linked to this step in the database
11. S-adenosyl-L-methionine + laricitrin => H+ + 3',4'-dimethylmyricetin + S-adenosyl-L-homocysteine (EC 2.1.1; RXN-13914)
   enzyme: laricitrin 4'-O-methyltransferase [Solanum habrochaites], encoded by MOMT2; evidence: PMID 21343428. Note: Utilizing a bioinformatics approach by screening a trichome EST library from secreting and storage glands of Solanum habrochaites a flavonol 7/4'-methyltransferase (MOMT2) was identified and biochemically characterized. The cDNA encoding the flavonol 7/4'-methyltransferase was expressed in Escherichia coli, purified to near homogeneity and its catalytic data obtained in assays with a collection of non-methylated and partially methylated flavonols. MOMT2 was able to methylate the 7-position of myricetin to form 7-O-methylmyricetin The utilization of 3-O-methylmyricetin to yield the important intermediate 3,7-dimethylmyricetin could not be tested as the compound was not available. However MOMT2 accepted 3-O-methylquercetin generating 3,7-dimethylquercetin which indicates the catalytic capability to also catalyze the formation of 3,7-dimethylmyricetin. With less efficiency MOMT2 catalyzed the formation of 3',4'-dimethylmyricetin, 7,3',4',5'-tetramethylmyricetin and 7,3',5'-trimethylmyricetin when the corresponding precursors laricitrin, 3',4',5'-trimethylmyricetin and syringetin were used in the assays. In the quercetin series of potential substrates MOMT2 also catalyzed the 7-position of quercetin yielding rhamnetin. With comparable high efficiency the formation of 7,4'-dimethylquercetin from rhamnetin was carried out. With lower catalytic efficiency isorhamnetin was methylated at the 4'-position to yield 3',4'-dimethylquercetin. When kaempferol was used as substrate the 4'-position on the C-ring was methylated forming kaempferide which was then further methylated at the 7-position (A-ring) to form 7,4'-dimethylkaempferol. The overall lower in vitro turnover rates of MOMT2 compared to MOMT1 was discussed as an indication for a possible rate limiting function of OMT2 in the pathway. According to this methylation pattern MOMT2 was classified as 7/4'-methyltransferase. The flavonol 7/4'-methyltransferase was active without Mg2+ or Mn2+. MOMT2 was only found in trichomes of Solanum habrochaites and was 2 to 4 fold higher expressed in secreting glands (type 1/4 glands) than in storage glands (type 6 glands).
   follows step 8
12. S-adenosyl-L-methionine + 3',4'-dimethylmyricetin => 3',4',5'-trimethylmyricetin + S-adenosyl-L-homocysteine (EC 2.1.1; RXN-13915)
   no enzyme is linked to this step in the database
13. S-adenosyl-L-methionine + 3',4',5'-trimethylmyricetin => 3,3',4',5'-tetramethylmyricetin + S-adenosyl-L-homocysteine + H+ (EC 2.1.1; RXN-13918)
   enzyme: 3',4',5'-trimethylmyricetin 3-O-methyltransferase [Solanum lycopersicum], encoded by MOMT3; evidence: PMID 22711283. Note: The genome sequence of Solanum lycopersicum was used to identify a homolog of MOMT1 previously identified and characterized from Solanum habrochaites. The homolog of Solanum lycopersicum, designed as MOMT3 was located on chromosome 6 and had a sequence identity with MOMT1 from Solanum habrochaites of 87%. The cDNA encoding the methyltransferase MOMT3 was expressed in Escherichia coli and shown to methylate myricetin and derivatives thereof with high position-specificity at position 3. Consequently, the first committed step in the polymethylated myricetin biosynthesis (tomato), i.e. the formation of 3-O-methylmyricetin was carried out by MOMT3. With comparable high efficiency 3,3'-dimethylmyricetin and 3,3',5'-trimethylmyricetin was catalyzed from their immediate precursors laricitrin and syringetin, respectively. The formation of 3,3',4',5'-tetramethylmyricetin from 3',4',5'-trimethylmyricetin was also catalyzed though with lower turnover efficiency. Quercetin and derivatives could also be used and methylated in the 3-position of the A-ring. MOMT3 methylated quercetin yielding 3-O-methylquercetin and used the substrates isorhamnetin and rhamnetin with comparable high efficiency to form 3,3'-dimethylquercetin and 3,7-dimethylquercetin. Kaempferol was utilized to form 3-O-methylkaempferol with the same catalyztic efficiency as the other non-methylated flavonols myricetin and quercetin. In addition, MOMT3 methylated the 3-position of kaempferide yielding 3,4'-dimethylkaempferol.
   follows step 10
14. S-adenosyl-L-methionine + 3',4',5'-trimethylmyricetin => 7,3',4',5'-tetramethylmyricetin + S-adenosyl-L-homocysteine + H+ (EC 2.1.1; RXN-13916)
   enzyme: 3',4',5'-trimethylmyricetin 7-O-methyltransferase [Solanum habrochaites], encoded by MOMT2; evidence: PMID 21343428. Note: Utilizing a bioinformatics approach by screening a trichome EST library from secreting and storage glands of Solanum habrochaites a flavonol 7/4'-methyltransferase (MOMT2) was identified and biochemically characterized. The cDNA encoding the flavonol 7/4'-methyltransferase was expressed in Escherichia coli, purified to near homogeneity and its catalytic data obtained in assays with a collection of non-methylated and partially methylated flavonols. MOMT2 was able to methylate the 7-position of myricetin to form 7-O-methylmyricetin The utilization of 3-O-methylmyricetin to yield the important intermediate 3,7-dimethylmyricetin could not be tested as the compound was not available. However MOMT2 accepted 3-O-methylquercetin generating 3,7-dimethylquercetin which indicates the catalytic capability to also catalyze the formation of 3,7-dimethylmyricetin. With less efficiency MOMT2 catalyzed the formation of 3',4'-dimethylmyricetin, 7,3',4',5'-tetramethylmyricetin and 7,3',5'-trimethylmyricetin when the corresponding precursors laricitrin, 3',4',5'-trimethylmyricetin and syringetin were used in the assays. In the quercetin series of potential substrates MOMT2 also catalyzed the 7-position of quercetin yielding rhamnetin. With comparable high efficiency the formation of 7,4'-dimethylquercetin from rhamnetin was carried out. With lower catalytic efficiency isorhamnetin was methylated at the 4'-position to yield 3',4'-dimethylquercetin. When kaempferol was used as substrate the 4'-position on the C-ring was methylated forming kaempferide which was then further methylated at the 7-position (A-ring) to form 7,4'-dimethylkaempferol. The overall lower in vitro turnover rates of MOMT2 compared to MOMT1 was discussed as an indication for a possible rate limiting function of OMT2 in the pathway. According to this methylation pattern MOMT2 was classified as 7/4'-methyltransferase. The flavonol 7/4'-methyltransferase was active without Mg2+ or Mn2+. MOMT2 was only found in trichomes of Solanum habrochaites and was 2 to 4 fold higher expressed in secreting glands (type 1/4 glands) than in storage glands (type 6 glands).
   follows step 10, 12
15. S-adenosyl-L-methionine + syringetin => 3,3',5'-trimethylmyricetin + S-adenosyl-L-homocysteine (EC 2.1.1; RXN-13920)
   enzyme: syringetin 3-O-methyltransferase [Solanum habrochaites], encoded by MOMT3; evidence: PMID 22711283. Note: The genome sequence of Solanum lycopersicum was used to identify a homolog of MOMT1 previously identified and characterized from Solanum habrochaites. The homolog of Solanum lycopersicum, designed as MOMT3 was located on chromosome 6 and had a sequence identity with MOMT1 from Solanum habrochaites of 87%. The sequence of MOMT3 from Solanum lycopersicum in turn was used to identify a homolog in Solanum habrochaites which was designated as MOMT3 and had a sequence similarity of 95% to MOMT3 of Solanum lycopersicum. The cDNA encoding the methyltransferase MOMT3 was expressed in Escherichia coli and shown to methylate myricetin and derivatives thereof with high position-specificity at position 3. Consequently, the first committed step in the polymethylated myricetin biosynthesis (tomato), i.e. the formation of 3-O-methylmyricetin was carried out by MOMT3. With comparable high efficiency 3,3'-dimethylmyricetin was catalyzed from their immediate precursor laricitrin. With low efficiency 3,3',5'-trimethylmyricetin was formed utilizing syringetin. Quercetin and derivatives could also be used and methylated in the 3-position of the A-ring. MOMT3 methylated quercetin with the highest efficiency yielding 3-O-methylquercetin and used the substrate rhamnetin with comparable high efficiency to form 3,7-dimethylquercetin. With only half the turnover efficiency isorhamnetin was methylated to yield3,3'-dimethylquercetin. Kaempferol was a comparatively poor substrate for MOMT3 of Solanum habrochaites to form 3-O-methylkaempferol with only 53% relative activity in comparison to the other non-methylated flavonols myricetin and quercetin. Even with a lower methylation capability kaempferide was used yielding 3,4'-dimethylkaempferol. According to this methylation pattern MOMT3 was classified as 3-methyltransferase. The flavonol 3-methyltransferase was active without Mg2+ or Mn2+. MOMT3 was only found in trichomes of Solanum habrochaites and showed a 4.5 fold higher expression level in secreting glands (type 1/4 glands) than in storage glands (type 6 glands).
   enzyme: syringetin 3-O-methyltransferase [Solanum lycopersicum], encoded by MOMT3; evidence: PMID 22711283. Note: The genome sequence of Solanum lycopersicum was used to identify a homolog of MOMT1 previously identified and characterized from Solanum habrochaites. The homolog of Solanum lycopersicum, designed as MOMT3 was located on chromosome 6 and had a sequence identity with MOMT1 from Solanum habrochaites of 87%. The cDNA encoding the methyltransferase MOMT3 was expressed in Escherichia coli and shown to methylate myricetin and derivatives thereof with high position-specificity at position 3. Consequently, the first committed step in the polymethylated myricetin biosynthesis (tomato), i.e. the formation of 3-O-methylmyricetin was carried out by MOMT3. With comparable high efficiency 3,3'-dimethylmyricetin and 3,3',5'-trimethylmyricetin was catalyzed from their immediate precursors laricitrin and syringetin, respectively. The formation of 3,3',4',5'-tetramethylmyricetin from 3',4',5'-trimethylmyricetin was also catalyzed though with lower turnover efficiency. Quercetin and derivatives could also be used and methylated in the 3-position of the A-ring. MOMT3 methylated quercetin yielding 3-O-methylquercetin and used the substrates isorhamnetin and rhamnetin with comparable high efficiency to form 3,3'-dimethylquercetin and 3,7-dimethylquercetin. Kaempferol was utilized to form 3-O-methylkaempferol with the same catalyztic efficiency as the other non-methylated flavonols myricetin and quercetin. In addition, MOMT3 methylated the 3-position of kaempferide yielding 3,4'-dimethylkaempferol.
   follows step 9
16. S-adenosyl-L-methionine + syringetin => 7,3',5'-trimethylmyricetin + S-adenosyl-L-homocysteine (EC 2.1.1; RXN-13919)
   enzyme: syringetin 7-O-methyltransferase [Solanum habrochaites], encoded by MOMT2; evidence: PMID 21343428. Note: Utilizing a bioinformatics approach by screening a trichome EST library from secreting and storage glands of Solanum habrochaites a flavonol 7/4'-methyltransferase (MOMT2) was identified and biochemically characterized. The cDNA encoding the flavonol 7/4'-methyltransferase was expressed in Escherichia coli, purified to near homogeneity and its catalytic data obtained in assays with a collection of non-methylated and partially methylated flavonols. MOMT2 was able to methylate the 7-position of myricetin to form 7-O-methylmyricetin The utilization of 3-O-methylmyricetin to yield the important intermediate 3,7-dimethylmyricetin could not be tested as the compound was not available. However MOMT2 accepted 3-O-methylquercetin generating 3,7-dimethylquercetin which indicates the catalytic capability to also catalyze the formation of 3,7-dimethylmyricetin. With less efficiency MOMT2 catalyzed the formation of 3',4'-dimethylmyricetin, 7,3',4',5'-tetramethylmyricetin and 7,3',5'-trimethylmyricetin when the corresponding precursors laricitrin, 3',4',5'-trimethylmyricetin and syringetin were used in the assays. In the quercetin series of potential substrates MOMT2 also catalyzed the 7-position of quercetin yielding rhamnetin. With comparable high efficiency the formation of 7,4'-dimethylquercetin from rhamnetin was carried out. With lower catalytic efficiency isorhamnetin was methylated at the 4'-position to yield 3',4'-dimethylquercetin. When kaempferol was used as substrate the 4'-position on the C-ring was methylated forming kaempferide which was then further methylated at the 7-position (A-ring) to form 7,4'-dimethylkaempferol. The overall lower in vitro turnover rates of MOMT2 compared to MOMT1 was discussed as an indication for a possible rate limiting function of OMT2 in the pathway. According to this methylation pattern MOMT2 was classified as 7/4'-methyltransferase. The flavonol 7/4'-methyltransferase was active without Mg2+ or Mn2+. MOMT2 was only found in trichomes of Solanum habrochaites and was 2 to 4 fold higher expressed in secreting glands (type 1/4 glands) than in storage glands (type 6 glands).
   follows step 9
17. S-adenosyl-L-methionine + laricitrin => H+ + 3,3'-dimethylmyricetin + S-adenosyl-L-homocysteine (EC 2.1.1; RXN-13913)
   enzyme: laricitrin 3-O-methyltransferase [Solanum habrochaites], encoded by MOMT3; evidence: PMID 22711283. Note: The genome sequence of Solanum lycopersicum was used to identify a homolog of MOMT1 previously identified and characterized from Solanum habrochaites. The homolog of Solanum lycopersicum, designed as MOMT3 was located on chromosome 6 and had a sequence identity with MOMT1 from Solanum habrochaites of 87%. The sequence of MOMT3 from Solanum lycopersicum in turn was used to identify a homolog in Solanum habrochaites which was designated as MOMT3 and had a sequence similarity of 95% to MOMT3 of Solanum lycopersicum. The cDNA encoding the methyltransferase MOMT3 was expressed in Escherichia coli and shown to methylate myricetin and derivatives thereof with high position-specificity at position 3. Consequently, the first committed step in the polymethylated myricetin biosynthesis (tomato), i.e. the formation of 3-O-methylmyricetin was carried out by MOMT3. With comparable high efficiency 3,3'-dimethylmyricetin was catalyzed from their immediate precursor laricitrin. With low efficiency 3,3',5'-trimethylmyricetin was formed utilizing syringetin. Quercetin and derivatives could also be used and methylated in the 3-position of the A-ring. MOMT3 methylated quercetin with the highest efficiency yielding 3-O-methylquercetin and used the substrate rhamnetin with comparable high efficiency to form 3,7-dimethylquercetin. With only half the turnover efficiency isorhamnetin was methylated to yield3,3'-dimethylquercetin. Kaempferol was a comparatively poor substrate for MOMT3 of Solanum habrochaites to form 3-O-methylkaempferol with only 53% relative activity in comparison to the other non-methylated flavonols myricetin and quercetin. Even with a lower methylation capability kaempferide was used yielding 3,4'-dimethylkaempferol. According to this methylation pattern MOMT3 was classified as 3-methyltransferase. The flavonol 3-methyltransferase was active without Mg2+ or Mn2+. MOMT3 was only found in trichomes of Solanum habrochaites and showed a 4.5 fold higher expression level in secreting glands (type 1/4 glands) than in storage glands (type 6 glands).
   enzyme: 3'-methylmyricetin 3-O-methyltransferase [Solanum lycopersicum], encoded by MOMT3; evidence: PMID 22711283. Note: The genome sequence of Solanum lycopersicum was used to identify a homolog of MOMT1 previously identified and characterized from Solanum habrochaites. The homolog of Solanum lycopersicum, designed as MOMT3 was located on chromosome 6 and had a sequence identity with MOMT1 from Solanum habrochaites of 87%. The cDNA encoding the methyltransferase MOMT3 was expressed in Escherichia coli and shown to methylate myricetin and derivatives thereof with high position-specificity at position 3. Consequently, the first committed step in the polymethylated myricetin biosynthesis (tomato), i.e. the formation of 3-O-methylmyricetin was carried out by MOMT3. With comparable high efficiency 3,3'-dimethylmyricetin and 3,3',5'-trimethylmyricetin was catalyzed from their immediate precursors laricitrin and syringetin, respectively. The formation of 3,3',4',5'-tetramethylmyricetin from 3',4',5'-trimethylmyricetin was also catalyzed though with lower turnover efficiency. Quercetin and derivatives could also be used and methylated in the 3-position of the A-ring. MOMT3 methylated quercetin yielding 3-O-methylquercetin and used the substrates isorhamnetin and rhamnetin with comparable high efficiency to form 3,3'-dimethylquercetin and 3,7-dimethylquercetin. Kaempferol was utilized to form 3-O-methylkaempferol with the same catalyztic efficiency as the other non-methylated flavonols myricetin and quercetin. In addition, MOMT3 methylated the 3-position of kaempferide yielding 3,4'-dimethylkaempferol.
   follows step 8
18. S-adenosyl-L-methionine + 7-O-methylmyricetin => 7,4'-dimethylmyricetin + S-adenosyl-L-homocysteine + H+ (EC 2.1.1; RXN-13911)
   enzyme: 7-methylmyricetin 4'-O-methyltransferase [Solanum habrochaites], encoded by MOMT2; evidence: PMID 21343428. Note: Utilizing a bioinformatics approach by screening a trichome EST library from secreting and storage glands of Solanum habrochaites a flavonol 7/4'-methyltransferase (MOMT2) was identified and biochemically characterized. The cDNA encoding the flavonol 7/4'-methyltransferase was expressed in Escherichia coli, purified to near homogeneity and its catalytic data obtained in assays with a collection of non-methylated and partially methylated flavonols. MOMT2 was able to methylate the 7-position of myricetin to form 7-O-methylmyricetin The utilization of 3-O-methylmyricetin to yield the important intermediate 3,7-dimethylmyricetin could not be tested as the compound was not available. However MOMT2 accepted 3-O-methylquercetin generating 3,7-dimethylquercetin which indicates the catalytic capability to also catalyze the formation of 3,7-dimethylmyricetin. With less efficiency MOMT2 catalyzed the formation of 3',4'-dimethylmyricetin, 7,3',4',5'-tetramethylmyricetin and 7,3',5'-trimethylmyricetin when the corresponding precursors laricitrin, 3',4',5'-trimethylmyricetin and syringetin were used in the assays. In the quercetin series of potential substrates MOMT2 also catalyzed the 7-position of quercetin yielding rhamnetin. With comparable high efficiency the formation of 7,4'-dimethylquercetin from rhamnetin was carried out. With lower catalytic efficiency isorhamnetin was methylated at the 4'-position to yield 3',4'-dimethylquercetin. When kaempferol was used as substrate the 4'-position on the C-ring was methylated forming kaempferide which was then further methylated at the 7-position (A-ring) to form 7,4'-dimethylkaempferol. The overall lower in vitro turnover rates of MOMT2 compared to MOMT1 was discussed as an indication for a possible rate limiting function of OMT2 in the pathway. According to this methylation pattern MOMT2 was classified as 7/4'-methyltransferase. The flavonol 7/4'-methyltransferase was active without Mg2+ or Mn2+. MOMT2 was only found in trichomes of Solanum habrochaites and was 2 to 4 fold higher expressed in secreting glands (type 1/4 glands) than in storage glands (type 6 glands).
   follows step 1

Genes (8): MOMT2, MOMT3, G-27147, ROMT-9, CrOMT2, ROMT-15, MOMT1, OMT1
